# p19-Cdk4-cyclinD2 complex
Organism: Mus musculus
Source: CORUM 5.0

Subunits:
Ccnd2
Cdk4
Cdkn2d